Curated chemical-gene interactions, Comparative Toxicogenomics Database
Organism: Micropogonias undulatus

Interactions in context:
- [the compound co-treated with Testosterone] results in decreased activity of CYP19A1 protein (PMID 16102761)

Compound: Ionomycin (MeSH D015759)
